Non-small cell lung cancer
Organism: Homo sapiens
Source: UniProt tissue, tissue

Members (3):
1. API5, BRDT, MAGEC2